# Cohesin complex, incomplete (Rec8, Ss18I1)
Organism: Mus musculus
Source: CORUM 5.0

Subunits:
- Rec8
- Ss18l1